Pathway: chorismate biosynthesis
Organism: Dinoroseobacter shibae (strain DSM 16493 / NCIMB 14021 / DFL 12)

Class: Metabolic intermediate biosynthesis

Sub-pathway: chorismate from D-erythrose 4-phosphate and phosphoenolpyruvate
Step 3 of 7: 3-dehydroquinate dehydratase, gene aroQ (Dshi_1551), UniProt A8LKS9, EC 4.2.1.10
  3-dehydroquinate = 3-dehydroshikimate + H2O [RHEA:21096]
  Function: Catalyzes a trans-dehydration via an enolate intermediate.
  Evidence for the pathway: by sequence model
Step 4 of 7: Shikimate dehydrogenase (NADP(+)), gene aroE (Dshi_3450), UniProt A8LPB8, EC 1.1.1.25
  shikimate + NADP(+) = 3-dehydroshikimate + NADPH + H(+) [RHEA:17737]
  Evidence for the pathway: by sequence model
Step 6 of 7: 3-phosphoshikimate 1-carboxyvinyltransferase, gene aroA (Dshi_1022), UniProt A8LSF0, EC 2.5.1.19
  3-phosphoshikimate + phosphoenolpyruvate => 5-O-(1-carboxyvinyl)-3-phosphoshikimate + phosphate [RHEA:21256]
  Location: Cytoplasm
  Evidence for the pathway: by sequence model
Step 7 of 7: Chorismate synthase, gene aroC (Dshi_3275), UniProt A8LMT3, EC 4.2.3.5
  5-O-(1-carboxyvinyl)-3-phosphoshikimate = chorismate + phosphate [RHEA:21020]
  Cofactors: FMNH2
  Evidence for the pathway: by sequence model
